CMP-5'-N-hydroxy-3-(aminopropyl)phosphonate (cpd32051) in ModelSEED biochemistry

formula C12H20N4O11P2, charge -2, mass 458.258; SMILES Nc1ccn([C@@H]2O[C@H](COP(=O)([O-])OP(=O)([O-])CCCNO)[C@@H](O)[C@H]2O)c(=O)n1; InChIKey RFUUWOPHUGSHMU-QCNRFFRDSA-L

MetaCyc CPD-15967

Formed in:
- NADPH + O2 + CMP-5'-3-(aminopropyl)phosphonate => H2O + NADP + CMP-5'-N-hydroxy-3-(aminopropyl)phosphonate (rxn41149)
Consumed in:
- Acetyl-CoA + CMP-5'-N-hydroxy-3-(aminopropyl)phosphonate <=> CoA + CMP-5'-3-(N-acetyl-N-hydroxy)aminopropylphosphonate (rxn45046)